Organism: Bacillus subtilis 168
Source: SubtiWiki

Repressed targets (6):
Operon frlB-frlO-frlN-frlM-frlD-frlP
  - frlB (BSU_32610), fructoselysine-6-P-glycosidase
  - frlO (BSU_32600), fructosevaline ABC transporter (binding protein)
  - frlN (BSU_32590), fructosevaline ABC transporter (permease)
  - frlM (BSU_32580), fructosevaline ABC transporter (permease)
  - frlD (BSU_32570), fructosamine kinase
  - frlP (BSU_32550), fructosevaline ABC transporter (ATP-binding protein)

Regulon: frlR regulon
transcriptional regulator (GntR family)
Regulator gene: FrlR transcriptional regulator (GntR family)
Function: regulation of utilization of sugar amines
Locus: BSU_32560
